Pathway: lipoprotein biosynthesis (diacylglyceryl transfer)
Organism: Shigella dysenteriae serotype 1 (strain Sd197)

Class: Protein modification

Member: Phosphatidylglycerol--prolipoprotein diacylglyceryl transferase, gene lgt (SDY_3045), UniProt Q32C93, EC 2.5.1.145
  L-cysteinyl-[prolipoprotein] + a 1,2-diacyl-sn-glycero-3-phospho-(1'-sn-glycerol) = an S-1,2-diacyl-sn-glyceryl-L-cysteinyl-[prolipoprotein] + sn-glycerol 1-phosphate + H(+) [RHEA:56712]
  Location: Cell inner membrane; Multi-pass membrane protein
  Function: Catalyzes the transfer of the diacylglyceryl group from phosphatidylglycerol to the sulfhydryl group of the N-terminal cysteine of a prolipoprotein, the first step in the formation of mature lipoproteins.
  Evidence for the pathway: by sequence model
